Organism: Corynebacterium glutamicum ATCC 13032
Source: RegPrecise 3
Regulator type: RNA regulatory element
Size: 2 genes in 1 operons
Method: comparative genomics reconstruction; positions are relative to the first gene's start codon

Regulated operons:
Operon rplJ-rplL
  Element: ATCGAGCTCAAGGTT... at -224 (score 25.1)
  rplJ (cg0572): 50S ribosomal protein L10
  rplL (cg0573): 50S ribosomal protein L7/L12

Regulon: L10_leader regulon
Biological process: Ribosome biogenesis
Regulator family: RF00557
Regulog: L10_leader - Corynebacteriaceae
